Relations of Homo sapiens EWSAT1 in Comparative Toxicogenomics Database, through Pathway Commons
Gene-to-gene relations here were derived automatically, often by joining two papers through a shared chemical. They need not mean that one gene acts on the other.

EWSAT1 is affected by BKM120 [PMID 36139627]; CGP 52608 [PMID 28238834]; Resveratrol [PMID 23557933]; butanal [PMID 26079696]; cadmium atom [PMID 24376830]; sotorasib [PMID 36139627]; trametinib [PMID 36139627].
EWSAT1 is in a complex with RORA.